CD 666
organism not stated, Comparative Toxicogenomics Database, MeSH C445667

CD 666 results in decreased activity of protein:
- AKR1B1 (PMID 23220004)
